MNXR178184: PHOP-RXN.c

Reaction: PHOP-MONOMER + PHOSPHO-PHOQ = PHOQ-MONOMER + PHOSPHO-PHOP
Not balanced or not checked.
Compounds:
- PHOP-MONOMER (MNXM589172; seedM:cpd29480)
- PHOSPHO-PHOQ (MNXM680542; seedM:cpd29516)
- PHOQ-MONOMER (MNXM589174; seedM:cpd29481)
- PHOSPHO-PHOP (MNXM680541; seedM:cpd29515)

The same reaction in each source database:
- ModelSEED rxn28064 (PHOP-RXN.c): PHOP-MONOMER + PHOSPHO-PHOQ = PHOQ-MONOMER + PHOSPHO-PHOP
